Organism: Homo sapiens
Source: UniProt family, family

Members (4):
1. BARHL1, BARHL2, BARX1, BARX2

Category: BAR homeobox